MNXR204732: reaction in the MetaNetX namespace

Reaction: FADH2 + 2,4,7-decatrienoylcoa + 6 H(+) = FAD + (4,7)-Decadienoyl-CoA
Mass and charge balanced.
Compounds:
- FADH2 (MNXM1105762; chebi:58307), C27H33N9O15P2, charge -2, SMILES CC1=CC2=C(C=C1C)N(C[C@H](O)[C@H](O)[C@H](O)COP(=O)([O-])OP(=O)([O-])OC[C@H]1O[C@@H](N3C=NC4=C3N=CN=C4N)[C@H](O)[C@@H]1O)C1=C(N2)C(=O)NC(=O)N1
- 2,4,7-decatrienoylcoa (MNXM1560584; vmhM:dectricoa), C31H44N7O17P3S, charge -4, SMILES CC/C=C/C/C=C/C=C/C(=O)SCCN=C([O-])CCN=C([O-])[C@@H](O)C(C)(C)COP(=O)(O)OP(=O)(O)OC[C@@H]1O[C@H](N2C=NC3=C(N)N=CN=C32)[C@@H](O)[C@H]1OP(=O)([O-])[O-]
- H(+) (MNXM1; mnx:PROTON), H, charge 1, SMILES [H+]
- FAD (MNXM1364149; chebi:57692), C27H33N9O15P2, charge 0, SMILES CC1=CC2=C(C=C1C)N(C[C@H](O)[C@H](O)[C@H](O)COP(=O)(O)OP(=O)(O)OC[C@H]1O[C@@H](N3C=NC4=C3N=CN=C4N)[C@H](O)[C@@H]1O)C1=NC(=O)NC(=O)C1=N2
- (4,7)-Decadienoyl-CoA (MNXM1554002; hmdb:HMDB0300901), C31H50N7O17P3S, charge 0, SMILES CCC=CCC=CCCC(=O)SCCNC(=O)CCNC(=O)C(O)C(C)(C)COP(=O)(O)OP(=O)(O)OCC1OC(N2C=NC3=C(N)N=CN=C32)C(O)C1OP(=O)(O)O

The same reaction in each source database:
- VMH FAOXC102C103m: Flavin adenine dinucleotide oxidized + 4,7-decadienoylcoa => Flavin adenine dinucleotide reduced + 2,4,7-decatrienoylcoa
